Thiamine diphosphate biosynthesis in Leptospira biflexa serovar Patoc (strain Patoc 1 / ATCC 23582 / Paris)

Class: Cofactor biosynthesis

Sub-pathway: 4-methyl-5-(2-phosphoethyl)-thiazole from 5-(2-hydroxyethyl)-4-methylthiazole
Step 1 of 1: Hydroxyethylthiazole kinase, gene thiM (LEPBI_I2714), UniProt B0SMR8, EC 2.7.1.50
  5-(2-hydroxyethyl)-4-methylthiazole + ATP = 4-methyl-5-(2-phosphooxyethyl)-thiazole + ADP + H(+) [RHEA:24212]
  Cofactors: Mg(2+)
  Evidence for the pathway: by sequence model

Sub-pathway: thiamine phosphate from 4-amino-2-methyl-5-diphosphomethylpyrimidine and 4-methyl-5-(2-phosphoethyl)-thiazole
Step 1 of 1: Thiamine-phosphate synthase, gene thiE (LEPBI_I2715), UniProt B0SMR9, EC 2.5.1.3
  2-[(2R,5Z)-2-carboxy-4-methylthiazol-5(2H)-ylidene]ethyl phosphate + 4-amino-2-methyl-5-(diphosphooxymethyl)pyrimidine + 2 H(+) = thiamine phosphate + CO2 + diphosphate [RHEA:47844]
  2-(2-carboxy-4-methylthiazol-5-yl)ethyl phosphate + 4-amino-2-methyl-5-(diphosphooxymethyl)pyrimidine + 2 H(+) = thiamine phosphate + CO2 + diphosphate [RHEA:47848]
  4-methyl-5-(2-phosphooxyethyl)-thiazole + 4-amino-2-methyl-5-(diphosphooxymethyl)pyrimidine + H(+) = thiamine phosphate + diphosphate [RHEA:22328]
  Cofactors: Mg(2+)
  Function: Condenses 4-methyl-5-(beta-hydroxyethyl)thiazole monophosphate (THZ-P) and 2-methyl-4-amino-5-hydroxymethyl pyrimidine pyrophosphate (HMP-PP) to form thiamine monophosphate (TMP).
  Evidence for the pathway: by sequence model
